TUFT1: pathway-derived functional interactions
Reactome functional interaction network. Organism: Homo sapiens.

TUFT1 is acted on by [expression control] HIF1A.